Protein: PEX1
Species: Saccharomyces cerevisiae S288C
Database: Gene Ontology annotations (SGD)
Regulator gene: S000001680, AAA family ATPase peroxin 1

Targets (1):
- PEX5 (S000002652), Pex5p: target of membrane protein dislocase activity, direct assay, during or as part of protein import into peroxisome matrix, receptor recycling, protein unfolding, PMID 16007078
